Increase, Oxidative Stress leads to Increased Modified Proteins
Key event relationship 2812, AOP-Wiki
Upstream event: Increase, Oxidative Stress
Downstream event: Increased Modified Proteins

Taxa (evidence): human (low), guinea pig (moderate), rabbit (low)
Life stages: All life stages (moderate)
Sex: Unspecific (moderate)

Part of:
- Deposition of energy leading to occurrence of cataracts (AOP 478)

Description:
Oxidative stress refers to production of reactive oxygen species (ROS) and reactive nitrogen species (RNS), and a reduction/insufficiency in radical-clearing enzymes (Brennan et al., 2012; Engwa et al., 2022; Cabrera & Chihuailaf, 2011). Under normal conditions, radicals are kept at a sustainable level by the body’s antioxidant defense system but if the radicals exceed the defense threshold, it can lead to protein oxidation (Taylor & Davies, 1987; Cabrera & Chihuailaf, 2011; Engwa et al., 2022).ROS and RNS, collectively known was RONS, have subdivisions of radicals and non-radicals, with the former being the more reactive (Cabrera & Chihuailaf, 2011; Engwa et al., 2022). The superoxide ion radical works to oxidize biological structures such as proteins and DNA, as well as helping to generate other types of radicals. Superoxide ion can oxidize the amino acids arginine into glutamic semialdehyde and methionine into disulphides. Ozone, another ROS, specifically oxidizes proteins by reacting with their alcohol, amine, and sulfhydryl functional groups (Engwa et al., 2022). Furthermore, H2O2 is able to travel further than other ROS as it is more stable (Spector, 1990), it can also interact with transition metal ions (Cu+ or Fe2+) that are often bound to proteins such as ferritin and ceruloplasmin. This interaction oxidizes the protein, converting H2O2 into a hydroxyl radical. (Engwa et al., 2022). Another example of non-radical oxidation of proteins is peroxynitrite’s action on tryptophan and methionine. These amino acids are oxidized, tryptophan into nitrotryptophan and methionine into methionine sulfoxide or ethylene (Engwa et al., 2022; Perrin & Koppenol, 2000). There is also evidence to support H2O2 leading to protein modifications, however singlet oxygen or hydroxyl radicals seem to not be involved (Hightower, 1995). Targets of free radicals can include lipids, DNA, and proteins (Engwa et al., 2022).
Antioxidants stabilize radicals by facilitating an electron donation (Cabrera & Chihuailaf, 2011). This reduces the number of radicals available to oxidize other macromolecules like proteins, thus reducing the number of molecules sustaining modifications (Engwa et al., 2022). Proteins are particularly good targets of free radicals because of their abundance of amino acids containing sulfur and aromatics, as well as the fact that following proline oxidation, peptide bonds are at risk of free radical attack (Cabrera & Chihuailaf, 2011). Free radicals have an affinity for sulfur-containing amino acids, such as cysteine and methionine, due to their ability to readily react with most ROS, making the proteins containing them the most susceptible to oxidative modifications. This quality of the amino acids makes them act in an antioxidant capacity for the other structures in the area (Bin et al., 2017).
Proteins that interact with RONS will undergo bond alterations that can lead to aggregation. Free radicals can modify proteins in both reversible and irreversible ways. Redox-response proteins get oxidized as part of the protective mechanism against oxidizing radicals but will be repaired once the threat is over. In this instance, modifications are reversible, and homeostasis is maintained via antioxidative action. These proteins function as buffer, reducing free radicals before that can oxidize other proteins. Irreversible oxidation, on the other hand, occurs when there is oxidation on important functional or structural sites (Chen et al., 2013). These sites are important to a certain function of a protein or help maintain its specific structural configuration. This damage can result in loss of function and/or misfolding of proteins. The amino acids of proteins are very susceptible to ROS attacks, with methionine, tryptophan, histidine, and cysteine residues being the most at risk (Chen et al., 2013; Balasubramanian, 2000). Once the amino acids get oxidized by the ROS, they become oxidation products and are no longer useful for the originally intended function within the protein (Engwa et al., 2022).
Protein carbonyl level is changed by ROS exposure through the post-translational modification called carbonylation, where carbonyl groups are added to the protein (Grimsrud et al., 2008). ROS accomplishes this by interacting with amino acids such as proline and lysine, on the protein side chains, which tend to create carbonyl derivatives (Engwa et al., 2022). In proteins attacked by radicals, there is also a tendency to form cross-links between the proteins. These connections affect water solubility of the proteins. Normal proteins have a balance of protein-protein and protein-water interactions that maintain structure and solubility, however following the oxidation of the amino side chains of the proteins, they become thermodynamically preferred to have more protein-protein interactions. This causes an increase in cross-linking and aggregation, which leads to decreased water solubility (Xiong, 2000).

Evidence collection:
The strategy for collating the evidence to support the relationship is described in Kozbenko et al 2022. Briefly, a scoping review methodology was used to prioritize studies based on a population, exposure, outcome, endpoint statement.

Weight of evidence:
Overall Weight of Evidence: Moderate

Biological plausibility:
The biological plausibility of the relationship between increased oxidative stress leading to modified proteins is strongly supported by the literature. Studies show that increase of oxidative stress, leads to protein modifications (Uwineza et al., 2019; Taylor & Davies, 1987; Truscott, 2005; Brennan et al., 2012; Davies & Truscott, 2001). This relationship has been observed in rabbit and guinea pig models (Shang et al., 2001; Giblin et al., 2002). Excessive ROS generation can lead to oxidization of amino acid side chains, cross-link formation, and conformational changes (Uwineza et al., 2019). Radical oxygen species can modify protein molecules chemically, and act to increase proteolytic activity of cellular enzymes by inactivating proteolytic enzyme inhibitors (Balasubramanian, 2000; Stohs, 1995). Oxidation via radical species-protein interactions can also lead to increased insolubility of the proteins due to their modified structure and inability to interact with unmodified proteins (Kim et al., 2015).
Proteins aggregation can be exacerbated by protein oxidation. For example, in lens cells, the presence of free radicals can attack abundant proteins such as alpha crystalline. The thiol groups on the crystallin proteins then become oxidized and increase the number of disulfide adducts, increasing protein aggregates (Cabrera & Chihuailaf, 2011; Moreau et al., 2012). Amino acid side chains are particularly susceptible to damage from oxidative stress, resulting in cross-linking and conformational changes which can culminate in protein accumulation. The accumulation is a result of the cells being denucleated and therefore, unable to reverse the sustained damage via protein turnover (Uwineza et al., 2019). Oxidative conditions can contribute to the loss of protein function leading to the generation of high molecular weight aggregates. This change is hypothesised to be a result of methionine oxidation, which is more likely to happen when GSH levels are low resulting in an increase in hydroxyl radical formation (Brennan et al., 2012; Truscott, 2005). The hydroxyl radical also results in covalently bound protein aggregates, and alongside superoxide ion it leads to protein fragmentation (Stohs, 1995).

Empirical evidence:
Empirical evidence to support increased oxidative stress leading to modified proteins is low. Experimental studies include in vitro lens epithelial cells of rabbits, as well as in vivo whole lens of guinea pigs (Shang et al., 2001; Giblin et al., 2002).
Dose/Incidence Concordance
There is low evidence to support dose concordance between oxidative stress and modified proteins. ROS clearing enzyme levels such as GSH in lens cortices decreased significantly at both doses of H2O2: 0.65x control at 4 h of 20 μM and 0.16x control at 4 h of 60 μM. Change in protein carbonyl concentration was 1.25x control after 4 h of 20 μM but reached 3.67x control following 4 h of 60 μM H2O2 in vitro exposure (Shang et al., 2001). Following 4-5 months UVA, in vivo lenses experienced a 29% reduction in GSH associated with 20% reduction in soluble proteins (Giblin et al., 2002).
Time Concordance
No data available
Essentiality
No data available

Uncertainties and inconsistencies:
N/A

Known modulating factors:
Modulating Factor (MF) | MF Specification | Effect(s) on the KER | Reference(s)
Free Radical Scavengers | Antioxidant supplementation has been linked to reduced oxidative damage. The scavengers work to reduce the reactivity of ROS in the cell by donating one of their own electrons, resulting in a matching pair on the radical. | Lower levels of free radical scavengers would result in a limited ability to reduce RONS-mediated damage. Reduced GSH levels are associated with protein modifications, including changes to water-solubility (29% decrease GSH ≥ 20% decrease soluble proteins) and protein carbonyl concentration (84% decrease GSH ≥ 367% increase carbonyl concentration). | Taylor & Davies, 1987; Cabrera & Chihuailaf, 2011; Giblin et al., 2002; Shang et al., 2001
Age | Older lenses have reduced antioxidant capacities (in humans >30 years old). This is due in part to the development of a chemical barrier between the cortex and the nucleus of the lens that prevents GSH from protecting the oldest lens cells from oxidative damage. | Antioxidants function to prevent RONS-mediated damage, so proteins in older lenses, with reduced antioxidant capacities, will be more likely to undergo oxidative modifications. | Taylor & Davies, 1987; Cabrera & Chihuailaf, 2011; Quinlan & Hogg, 2018; Sweeney & Truscott, 1998

Quantitative understanding:
The following tables provide representative examples of the relationship, unless otherwise indicated, all data is significantly significant.
Dose Concordance
Reference | Experiment Description | Result
Shang et al., 2001 | In vitro, rabbit lens epithelial cells exposed to 0-60 μM H2O2 with Western blot assay used to assay protein carbonyl levels and HPLC used to determine GSH levels. | Rabbit LECs exposed to 0-60 μM H2O2 showed a gradual decrease in GSH levels (indicative of oxidative stress) and a corresponding gradual increase in protein carbonyl concentration with the maximum dose displaying a 1.6x decrease in GSH and a 3.67x increase in protein carbonyl concentration.
Incidence Concordance
Reference | Experiment Description | Result
Giblin et al., 2002 | In vivo, guinea pigs received whole body exposure to UVA radiation at a dose rate of 0.5 mW/cm2, 24 h a day, over a 4-5-month period with protein solubility changes measured by BCA protein assay and GSH measured using Ellman’s reagent. | Guinea pig lens cells exposed to 5 months of 0.5 mW/cm2 UVA (indicative of dose) displayed a 29% decrease in GSH levels and a 20% increase in water-insoluble proteins relative to controls.

Feedback loops:
N/A

Taxonomic applicability:
This KER is plausible in all life stages, sexes, and organisms. The majority of the evidence is from in vivo male adult guinea pigs and rabbit in vitro models that do not specify sex.

References:
Balasubramanian, D. (2000), “Ultraviolet radiation and cataract”, Journal of Ocular Pharmacology and Therapeutics, Vol.16/3, Mary Ann Liebert Inc, Larchmont, https://doi.org/10.1089/jop.2000.16.285.
Bin, P., R. Huang and X. Zhou. (2017). “Oxidation Resistance of the Sulfur Amino Acids: Methionine and Cysteine”, BioMed Research International, Vol.2017, Hindawi Limited, London, https://doi.org/10.1155/2017/9584932.
Brennan, L., R. McGreal and M. Kantorow. (2012), “Oxidative stress defense and repair systems of the ocular lens”, Frontiers in Bioscience – Elite, Vol.4/E(1), Frontiers in Bioscience, Singapore, https://doi.org/10.2741/365.
Cabrera, M., & R. Chihuailaf. (2011), “Antioxidants and the integrity of ocular tissues”, Veterinary Medicine International, Vol.2011, Hindawi Limited, London, https://doi.org/10.4061/2011/905153.
Chen, Y. et al. (2013), “Ocular aldehyde dehydrogenases: Protection against ultraviolet damage and maintenance of transparency for vision”, Progress in Retinal and Eye Research, Vol.33/1, Elsevier Ltd, London, https://doi.org/10.1016/j.preteyeres.2012.10.001.
Davies, M. and R. Truscott. (2001), “Photo-oxidation of proteins and its role in cataractogenesis”, Journal of Photochemistry and Photobiology B: Biology, Vol.63/1-3, Elsevier, Amsterdam, https://doi.org/10.1016/s1011-1344(01)00208-1.
Engwa, G.A., F.N. Nweke and B.N. Nkeh-Chungag. (2022), “Free Radicals, Oxidative Stress-Related Diseases and Antioxidant Supplementation”, Alternative therapies in health and medicine, Vol.28/1, InnoVision Health Media, Eagan, pp.114-128.
Giblin, F. et al. (2002), “UVA Light In vivo Reaches the Nucleus of the Guinea Pig Lens and Produces Deleterious, Oxidative Effects”, Experimental Eye Research, Vol.75/4, Academic Press Inc, Cambridge, https://doi.org/10.1006/exer.2002.2039.
Grimsrud, P.A. et al. (2008), “Oxidative Stress and Covalent Modification of Protein with Bioactive Aldehydes”, Journal of Biological Chemistry, Vol.283/32, American Society for Biochemistry and Molecular Biology, Rockville, https://doi.org/10.1074/jbc.R700019200.
Hightower, K. (1995), “The role of the Lens epithelium in development of UV cataract”, Current Eye Research, Vol.14/1, Taylor & Francis, Oxfordshire, https://doi.org/10.3109/02713689508999916.
Kim, I. et al. (2015), “Site specific oxidation of amino acid residues in rat lens γ-crystallin induced by low-dose γ-irradiation”, Biochemical and Biophysical Research Communications, Vol.466/4, Elsevier, Amsterdam, https://doi.org/10.1016/j.bbrc.2015.09.075.
Kozbenko, T. et al. (2022), “Deploying elements of scoping review methods for adverse outcome pathway development: a space travel case example”, International Journal of Radiation Biology, 1–12. https://doi.org/10.1080/09553002.2022.2110306
Perrin, D. and W.H. Koppenol. (2000), “The Quantitative Oxidation of Methionine to Methionine Sulfoxide by Peroxynitrite”, Archives of Biochemistry and Biophysics, Vol.377/2, Elsevier, Amsterdam, https://doi.org/10.1006/abbi.2000.1787.
Quinlan, R.A., and P.J. Hogg. (2018), “γ-Crystallin redox–detox in the lens”, Journal of Biological Chemistry, Vol.293/46, American Society for Biochemistry and Molecular Biology, Rockville, https://doi.org/10.1074/jbc.H118.006240.
Shang, F., T. Nowell and A. Taylor. (2001), “Removal of oxidatively damaged proteins from lens cells by the ubiquitin-proteasome pathway”, Experimental Eye Research, Vol.73/2, Academic Press Inc, Cambridge, https://doi.org/10.1006/exer.2001.1029.
Spector, A. (1990), “Oxidation and Aspects of Ocular Pathology”. CLAO Journal, Vol.16/1, Lippincott, Williams and Wilkins Ltd, Philadelphia, S8-S10.
Stohs, S. (1995), “The role of free radicals in toxicity and disease”, Journal of Basic Clinical Physiology and Pharmacology, Vol.6/3-4, Walter de Gruyter GmbH, Berlin, https://doi.org/10.1515/jbcpp.1995.6.3-4.205.
Sweeney, M.H.J. and R.J.W. Truscott. (1998), “An Impediment to Glutathione Diffusion in Older Normal Human Lenses: a Possible Precondition for Nuclear Cataract”, Experimental Eye Research, Vol.67, Academic Press Inc, Cambridge, https://doi.org/10.1006/exer.1998.0549.
Taylor, A. and K. Davies. (1987), “Protein oxidation and loss of protease activity may lead to cataract formation in the aged lens”, Free Radical Biology and Medicine, Vol.3/6, Elsevier, Amsterdam, https://doi.org/10.1016/0891-5849(87)90015-3.
Truscott, R. (2005), “Age-related nuclear cataract - Oxidation is the key”, Experimental Eye Research, Vol.80/5, Academic Press Inc, Cambridge, https://doi.org/10.1016/j.exer.2004.12.007.
Uwineza, A. et al. (2019), “Cataractogenic load- A concept to study the contribution of ionizing radiation to accelerated aging in the eye lens”, Mutation Research - Reviews in Mutation Research, Vol.779, Elsevier, Amsterdam, https://doi.org/10.1016/j.mrrev.2019.02.004.
Xiong, Y.L. (2000), “Chapter 4: Protein Oxidation and Implications for Muscle Food Quality”, in Antioxidants in Muscle Foods: Nutritional Strategies to Improve Quality, Wiley, Hoboken, pp.85-111.